Pathway figure: CXCR4–CXCR7 crosstalk affecting signaling pathways
Paper: Chemotactic Cues for NOTCH1-Dependent Leukemia. Erich Piovan, et al. Front Immunol. 2018;9:633. PMC5891592, F2
Automatic matches of the figure's words to Homo sapiens gene names (unchecked): CXCR4, MIF, CXCL12, CXCL11

Caption: Schematic diagram of putative CXCR4–CXCR7 crosstalk affecting signaling pathways. The influence of NOTCH signaling on the main aspects of this signaling axis is shown in gray boxes [differences between T-cell acute lymphoblastic leukemia (T-ALL) and B-cell chronic lymphocytic leukemia (B-CLL) is presented]. CXCL12 employs two distinct receptors, CXCR4 and CXCR7 which can form homodimers or heterodimers. Additionally, CXCR4 and CXCR7 can act as receptors for macrophage migration inhibitory factor (MIF), while CXCR7 can also bind to CXCL11. Commonly, stimulation of CXCR4 leads to G-protein-coupled chemokine receptors (GPCR) signaling through phosphoinositide-3 kinase (PI3K)/AKT, PLC/IP3, MAPK pathways, and mobilization of Ca2+ from intracellular sources. CXCR4/CXCR7 heterodimerization attenuates GPCR signaling, promoting β-arrestin mediated signaling. Activation of CXCR7 triggers β-arrestin mediated signaling. Internalization of the receptors CXCR4 and CXCR7, and subsequent recycling to the cell surface, is also mediated by β-arrestin. Binding of CXCL12 to CXCR7 promotes internalization and scavenging (lysosomal degradation) of CXCL12. AC, adenylyl cyclase; cAMP, cyclic adenosyl monophosphate; PKA, protein kinase A; PLC, phospholipase C; GRK, GPCR kinase; PI3K, phosphatidylinositide 3-kinase; Gα/Gβ/Gγ, heterotrimeric G-protein consisting of subunits α, β, and γ; PIP2, phosphatidylinositol 4,5-bisphosphate; IP3, inositol 1,4,5-bisphosphate; AKT, protein kinase B; MAPK, mitogen-activated protein kinase; FAK, focal adhesion kinase; Pyk-2, proline rich kinase-2; DAG, diacylglycerol; PKC, protein kinase C. “?”, not known; black, pathway activation; red, pathway repression.
